triethylene glycol dimethacrylate
Rattus norvegicus, Comparative Toxicogenomics Database, MeSH C020946

Triethylene glycol dimethacrylate affects the expression of mRNA:
- Hmox1 (PMID 22954530)

Interactions in context:
- [Bisphenol A-Glycidyl Methacrylate co-treated with triethylene glycol dimethacrylate] results in increased expression of TNF mRNA (PMID 17140868)
